Organism: Homo sapiens

Regulation collected from pathway and interaction resources:
1. LYN (Tyrosine-protein kinase Lyn) activates [this gene product] [HPRD, HPRD-phos, KEGG, NetPath, NetworKIN, PhosphoNetworks, PhosphoPoint, PhosphoSite, REACH, Reactome, SIGNOR, SPIKE, Wang, iPTMnet, phosphoELM; PMID 9531288, 17570479, 8183901, 8193541, 10748115, 1506682]
2. SYK (Tyrosine-protein kinase SYK) activates [this gene product] [HPRD, NetPath, PhosphoPoint, REACH, RLIMS-P, SPIKE, Sparser, Wang, iPTMnet; PMID 7500027, 7538118, 20940318, 30465710, 12453414]
3. FYN (Tyrosine-protein kinase Fyn) activates [this gene product] [HPRD, HPRD-phos, NetPath, NetworKIN, PhosphoNetworks, PhosphoPoint, PhosphoSite, Reactome, SIGNOR, SPIKE, Wang, iPTMnet, phosphoELM; PMID 9531288, 17570479, 8183901, 1506682]
4. BLK (Tyrosine-protein kinase Blk) acts on [this gene product] [HPRD, NetPath, PhosphoPoint, Reactome, Wang, iPTMnet; PMID 7592958, 1506682]
5. FN1 (Fibronectin) acts on [this gene product] [CellTalkDB, EMBRACE, Fantom5, SPIKE, STRING, iTALK; PMID 32196115, 18243143]
6. LCK (Tyrosine-protein kinase Lck) activates [this gene product] [HPRD, NetPath, PhosphoPoint, SPIKE, Wang; PMID 10748115, 8077654]
7. BTLA (B- and T-lymphocyte attenuator) acts on [this gene product] [CellTalkDB, Fantom5, NetPath, Ramilowski2015, STRING, connectomeDB2020, iTALK; PMID 19155498]
8. CXCL8 (Interleukin-8) acts on [this gene product] [CellTalkDB, Fantom5, STRING, iTALK; PMID 32196115]
9. PAX5 (Paired box protein Pax-5) activates [this gene product] [SPIKE; PMID 15676205]
10. PTPN6 (Tyrosine-protein phosphatase non-receptor type 6) inhibits [this gene product] [HPRD, NetPath, SPIKE, Wang; PMID 7539038]
11. SH2B1 (SH2B adapter protein 1) inhibits [this gene product] [SIGNOR; PMID 32323266]
12. Signalling regulators without a cited paper, each inhibits [this gene product]: IBTK, SH3BP5 [Wang]
13. Signalling regulators without a cited paper, each activates [this gene product]: PTPRC [Wang]
14. PAX5 (Paired box protein Pax-5) induces transcription of [this gene product] [ARACNe-GTEx, ENCODE-distal, ExTRI, GEREDB, TRRUST, DoRothEA confidence A; PMID 10435576, 11779502, 12446773, 12612069, 14500810, 15361869, 18641300, 19616560, 8804314, 9545244, 9743352]
15. ETS1 (Protein C-ets-1) induces transcription of [this gene product] [ENCODE-distal, ExTRI, NTNU.Curated; PMID 1409581, 14500810, 19616560]
16. TCF3 (Transcription factor E2-alpha) induces transcription of [this gene product] [ExTRI, GOA; PMID 11994467, 12446773, 15361869]
17. RUNX1 (Runt-related transcription factor 1) induces transcription of [this gene product] [ExTRI, Pavlidis2021; PMID 15361869, 20385820]
18. CHD4 (ATP-dependent chromatin remodeler CHD4) represses transcription of [this gene product] [SIGNOR, TRRUST; PMID 23071088]
19. GABPA (GA-binding protein alpha chain) induces transcription of [this gene product] [ENCODE-distal, ExTRI, TFactS; PMID 14500810]
20. PREB (Guanine nucleotide-exchange factor SEC12) regulates transcription of [this gene product] [PAZAR; PMID 11994467]
21. RUNX3 (Runt-related transcription factor 3) induces transcription of [this gene product] [ExTRI, NTNU.Curated; PMID 9862705]
22. SMAD3 (SMAD family member 3) induces transcription of [this gene product] [ExTRI, NTNU.Curated; PMID 11385614]
23. SMAD4 (SMAD family member 4) induces transcription of [this gene product] [ExTRI, NTNU.Curated; PMID 11385614]
24. Phosphorylation at Tyr150 by LYN [HPRD, KEA; PMID 9531288]
25. Phosphorylation at Tyr161 by FYN [HPRD, KEA; PMID 9531288]
26. Phosphorylation at Tyr182 by LYN [HPRD, KEA, PhosphoNetworks; PMID 17570479, 9531288]
27. Phosphorylation at Tyr188 by LYN [HPRD, KEA, PhosphoNetworks, PhosphoSite, Reactome, SIGNOR, phosphoELM; PMID 9531288]
28. Phosphorylation at Tyr199 by FYN [HPRD, KEA, PhosphoNetworks, PhosphoSite, Reactome, SIGNOR, phosphoELM; PMID 9531288, 17570479]
29. Binding partners, no direction known: BCL2L2 [HuRI, IntAct; PMID 32296183]; BLNK [HINT, HPRD, NetPath, SPIKE, Wang; PMID 11449366, 11909947]; CD19 [HPRD, NetPath; PMID 9120258, 19155498]; CD5 [HPRD, NetPath, Wang; PMID 7512031]; [this gene product] [HPRD, NetPath; PMID 1881434, 10933390, 11449366, 1506682, 19155498, 7512031, 8183901, 8765045]; CD79B [BioGRID, HINT, HPRD, NetPath, SPIKE, Wang; PMID 9531288, 35981028, 35981043, 1591006, 8656670, 10933390, 1506682, 19155498, 7512031]; FATE1 [HuRI, IntAct; PMID 25416956, 32296183]; HCLS1 [HPRD, SPIKE; PMID 7927516, 16713569]; IGHM [HINT, HPRD, SPIKE; PMID 35981028, 35981043, 9561918, 16713569]; SHC1 [NetPath, Wang; PMID 8765045]

Intercellular roles and location: adhesion, cell adhesion, cell surface, extracellular, intracellular, plasma membrane, plasma membrane transmembrane, receptor, transmembrane, transmembrane predicted
SIGNOR pathways: B-cell activation
NetPath pathways: B cell receptor (BCR)

Target: CD79A
Identifier: P11912
Protein name: B-cell antigen receptor complex-associated protein alpha chain